Cross talk between E2–estrogen receptorA (ERA) signaling pathways and circadian rhythms in breast cancer
Altered Circadian Rhythms and Breast Cancer: From the Human to the Molecular Level. Hui-Hsien Lin, et al. Front Endocrinol (Lausanne). 2018;9:219. PMC5945923, F1

Cross talk between E2–estrogen receptor-α (ERα) signaling pathways and circadian rhythms in breast cancer. Two of the four estrogen signaling pathways involve E2 stimulation and are shown here (). In the classical genomic pathway, E2-bound estrogen receptor (ER) (either ERα or ERβ) dimerizes, changes conformation, translocates to the nucleus, and binds to the estrogen response elements (EREs). After binding to the EREs, the E2–ER complex recruits other co-activators, including Circadian Locomotor Output Cycles Kaput (CLOCK) and possibly brain and muscle Arnt-like protein 1 (BMAL1) (), to initiate the transcription of target genes. CLOCK overexpression in breast tumors and promotion of tumor cell proliferation may be caused by co-activation with E2–ER complexes (, ). In the non-genomic pathway, E2–ERα complexes accumulate near the membrane and then recruit protein kinases [Src and phosphoinositide 3-kinase (PI3K)] to activate signaling cascades (Akt and Ras/MAPK). BMAL1 has been shown to suppress the Akt/MMP2 pathway and further inhibit cancer cell invasion (). BMAL1 can suppress cancers, and its expression is downregulated or disrupted in various breast cancer cell lines (, –). By contrast, REV-ERBβ (a repressor in the secondary transcriptional/translational feedback loop) is generally overexpressed in breast tumor samples; its protective function can allow cancer cells to develop chemotherapy resistance (). PER2 is a direct ERα target gene and can bind to ERα and cause its degradation. In ERα-positive breast cancer cells, both PER2 and ERα lose their circadian oscillations, the underlying mechanism of which is not well understood. The cancer suppressor p53 can directly bind to the PER2 promoter and inhibit its transcriptional activity (). E2–ER complexes can block the induction of proapoptotic p53 target genes by binding to p53 protein in ER-positive breast cancer cells, thus helping cancer cells avoid apoptosis (). Re-introduction of PER2 into the ER-positive breast cancer cells can induce p53 expression (). Abbreviations: TF, transcriptional factor; RE, response element; E2, 17 β-estradiol.

Text mining of the figure suggests these Homo sapiens genes: SRC, PER2, BMAL1, MMP2, TF, CLOCK
